Pathway figure: Notch signaling and alloreactivity
Paper: Notch signaling and alloreactivity. Vedran Radojcic, et al. Transplantation. ;100(12):2593-2600. PMC5118085, F1
Possible Homo sapiens genes, matched automatically to the figure's text: ADAM10, NOTCH4, NOTCH2, NOTCH1, NOTCH3
Possible Mus musculus genes, matched automatically to the figure's text: Adam10, Notch4, Notch2, Notch1, Notch3, Cor, Csl

Caption: Four Notch receptors (Notch1–4) and 5 Notch ligands of the Jagged (Jagged1–2) and Delta-like (Dll1,3,4) families have been identified in mammals. Notch receptors are modified by Fringe glycosyltransferase, which modulates their interaction with Notch ligands. Receptor-ligand binding leads to extracellular cleavage of the receptor by the ADAM10 metalloprotease, followed by the intramembrane proteolysis via γ-secretase. Cleaved intracellular Notch (ICN) translocates into the nucleus. ICN associates with CSL (CBF1/Suppressor of Hairless/LAG-1; also known as RBPJ), a Mastermind-like (MAML) family coactivator, and other transcriptional co-activators (CoA) to displace co-repressors (CoR) and build a large multiprotein complex that activates target gene transcription.
